Cysteinyl leukotriene receptor 2 (gene CYSLTR2, UniProt Q9NS75, HMDBP02368, locus 13q14.2); also called CysLTR2, G-protein coupled receptor GPCR21, G-protein coupled receptor HG57, HPN321, hGPCR21

Organism: Homo sapiens
Location: Cell membrane; Multi-pass membrane protein
General function: Involved in G-protein coupled receptor protein signaling pathway
Specific function: Receptor for cysteinyl leukotrienes. The response is mediated via a G-protein that activates a phosphatidylinositol- calcium second messenger system. Stimulation by BAY u9773, a partial agonist, induces specific contractions of pulmonary veins and might also have an indirect role in the relaxation of the pulmonary vascular endothelium. The rank order of affinities for the leukotrienes is LTC4 = LTD4 >> LTE4
Domains: 7tm_1 (PF00001)

Associated metabolites:
Calcium; Nedocromil (PMID 17139284, 17016423, 16164449, 20558817); Cysteinyl

Gene Ontology:
Component: integral to membrane; intrinsic to membrane; membrane part; cell part
Function: transmembrane receptor activity; leukotriene receptor activity; g-protein coupled receptor activity; molecular transducer activity; signal transducer activity; receptor activity
Process: g-protein coupled receptor protein signaling pathway; cell surface receptor linked signaling pathway; signaling pathway; signaling

References:
PMID 15489334, PMID 15057823, PMID 12044878, PMID 10913337, PMID 10851239, PMID 11093801